Pathway figure: Basic science of optic nerve regeneration
Paper: The basic science of optic nerve regeneration. Lindsay Fague, et al. Ann Transl Med. 2021 Aug;9(15):1276. PMC8421956, F3
Possible Homo sapiens genes, matched automatically to the figure's text: SOCS3, STAT3, TSC1, MTOR, LIF, CNTF, PTEN, IGF1

Caption: Retinal ganglion cell (RGC) regeneration pathways. Successful axonal regeneration involves both RGC-intrinsic pathways and factors derived from surrounding cell types. Within RGCs, activation of the mTOR and STAT3 pathways both stimulate axonal regrowth. The mTOR pathway is inhibited by AKT, TSC1, and PTEN, and removal of any of those three genes stimulates pathway activation and regeneration. The STAT3 signaling pathway is partly activated by external factors, including the neurotrophins CNTF, LIF, and IGF-1, all secreted from cells near the RGCs (Müller glia, microglia, and monocyte-derived macrophages). Either application of these neurotrophins, removal of SOCS3 (a Stat3 inhibitor), or other methods of activating the Stat3 signaling pathway induces regeneration. Activated Stat3 localizes to both nucleus and mitochondria and is known to stimulate downstream gene expression changes in the nucleus. Also intrinsic to RGCs, a de-differentiation event occurs involving downregulation of differentiation genes (DGs) and upregulation of regeneration-associated genes (RAGs), involving diverse transcription factors which reprogram RGCs to a growth-capable state.
